Curated chemical-gene interactions, Comparative Toxicogenomics Database
Organism: Sus scrofa

Interactions in context:
- the compound inhibits the reaction [Quinuclidinyl Benzilate binds to CHRM2 protein] (PMID 8744975)

Compound: methoctramine (MeSH C054938)
